A compound

Properties
  Formula: C9H5Cl3N4
  Exact mass: 273.9580
  Mol weight: 275.52

Classification
  Pesticides > Obsolete pesticides > Fungicides > Others

Name of this compound: Anilazine
KEGG compound C18935

Cross-references
  CAS: 101-05-3
  PubChem: 124489607
  ChEBI: 82076
